MNXR174473: meprin B

Reaction: Peptides = General-Protein-Substrates
Not balanced or not checked.
EC numbers: 3.4.24.63 (meprin B)

The same reaction in each source database:
- ModelSEED rxn18134 (meprin B; 3.4.24.63-RXN.c; meprin-b): General-Protein-Substrates = Peptides
